It’s all in the family: multiple Toll-like receptors offer promise as novel therapeutic targets for stroke neuroprotection
It’s all in the family: multiple Toll-like receptors offer promise as novel therapeutic targets for stroke neuroprotection. Philberta Y Leung, et al. Future Neurol. ;4(2):201-208. PMC2709856, F1

Using TLR4, which can signal through both the MyD88 and TRIF pathways, as an example, this figure depicts how the shift from a proinflammatory to an anti-inflammatory response may be achieved to provide neuroprotection. Signaling through the MyD88 pathway leads to the production of proinflammatory mediators, whereas signaling through the TRIF pathway both activates NF-κB and induces Type I IFNs and IFN-inducible genes. Experiments using MyD88- and TRIF-deficient mice that have been preconditioned with lipopolysaccharide (LPS) have led to the hypothesis that TRIF is the key adaptor protein for the TLR4 response to LPS preconditioning, since MyD88-deficient mice can be preconditioned whereas TRIF-deficient mice cannot. In turn, signaling down the TRIF pathway leads to the activation of NF-κB for proinflammatory responses and IRFs for anti-inflammatory responses. The initial TLR4 stimulation by LPS (solid line) may reprogram the subsequent TLR4 response to ischemia to one that activates IRFs and IFN production (dotted line). This reprogramming may be mediated by several pathway inhibitors (e.g., TRIM30α), which are upregulated after LPS preconditioning as well as ischemic insult, and may act to destabilize the TAK1 complex, which in turn blocks NF-κB activation.IFN: Interferon; IRF: IFN-regulatory factors; TAB: Transforming growth factor-B binding protein; TIR: Toll—interleukin 1 receptor; TIRAP: TIR domain-containing adaptor protein; TLR: Toll-like receptor; TRAF: TNF-receptor-associated factor; TRIF: TIR domain-containing adaptor inducing IFN.

Possible Homo sapiens genes, matched automatically to the figure's text: TLR4, TIRAP, MAL, MYD88, TRAF6, TRAF3, TAB1, IRF3, TAB2
